Organism: Homo sapiens

Subunits:
Integrin beta-5 (ITGB5, UniProt P18084). Integrin alpha-V/beta-5 (ITGAV:ITGB5) is a receptor for fibronectin. It recognizes the sequence R-G-D in its ligand.
Focal adhesion kinase 1 (PTK2, UniProt Q05397), EC 2.7.10.2. Non-receptor protein-tyrosine kinase implicated in signaling pathways involved in cell motility, proliferation and apoptosis. Activated by tyrosine-phosphorylation in response to either integrin clustering induced by cell adhesion or antibody cross-linking, or via G-protein coupled receptor (GPCR) occupancy by ligands such as bombesin or lysophosphatidic acid, or via LDL receptor occupancy. Plays a potential role in oncogenic transformations resulting in increased kinase activity

Enzyme or complex: FAK-beta5 integrin complex, VEGF induced